Organism: Homo sapiens

Complexes listed under this subunit:
- [this subunit] x3 [PDB; PDB:8vfn, PDB:6c5f, PDB:3kan, PDB:8vg5, PDB:8dbb, PDB:7mru, PDB:8vfw, PDB:9bb0]

Subunit: DDT